Pantothenate and CoA biosynthesis in Arabidopsis thaliana
Subsystem of Published model iRS1597, a genome-scale metabolic model of Arabidopsis thaliana. It holds 12 reactions and 10 genes.
The model file names no subsystems; reactions are grouped by the subsystem or pathway that their identifiers have in BiGG, VMH, KEGG or MetaCyc, so a group may be only a fragment of its pathway.

1. ATP:dephospho-CoA 3'-phosphotransferase (R00130_c)
   ADP + CoA + 2 H+ -> ATP + Dephospho-CoA  (cytoplasm)
   Genes: ATCOAE [AT2G27490]

2. Dephospho-CoA nucleotidohydrolase (R03036_c)
   H2O + Dephospho-CoA -> AMP + 2 H+ + Pantetheine 4'-phosphate  (cytoplasm)
   Genes: NP_194697

3. ATP:pantothenate 4'-phosphotransferase (R02971_c)
   ADP + 2 H+ + Pantetheine 4'-phosphate -> ATP + Pantetheine  (cytoplasm)
   Genes: PANK2 [AT4G32180]

4. N-((R)-Pantothenoyl)-L-cysteine carboxy-lyase (R02972_c)
   CO2 + Pantetheine -> H+ + N-((R)-Pantothenoyl)-L-cysteine  (cytoplasm)
   Genes: NP_188430

5. ATP:pantothenate 4'-phosphotransferase (R04391_c)
   ATP + N-((R)-Pantothenoyl)-L-cysteine -> ADP + 2 H+ + (R)-4'-Phosphopantothenoyl-L-cysteine  (cytoplasm)
   Genes: PANK2 [AT4G32180]

6. (R)-4'-Phosphopantothenate:L-cysteine ligase (R04231_c)
   Diphosphate + CMP + H+ + (R)-4'-Phosphopantothenoyl-L-cysteine -> CTP + L-Cysteine + D-4'-Phosphopantothenate  (cytoplasm)
   Genes: COAB [AT1G12350] and AT5G02080

7. ATP:pantothenate 4'-phosphotransferase (R03018_c)
   ADP + 2 H+ + D-4'-Phosphopantothenate -> ATP + Pantothenate  (cytoplasm)
   Genes: PANK2 [AT4G32180]

8. pyruvate:pyruvate acetaldehydetransferase (decarboxylating); (R00006_c)
   2 Pyruvate -> CO2 + 2-Acetolactate  (cytoplasm)
   Genes: CSR1 [AT3G48560]

9. 2,3-Dihydroxy-3-methylbutanoate:NADP+ oxidoreductase (isomerizing) (R03051_c)
   NADPH + H+ + 2-Acetolactate -> NADP+ + 2,3-Dihydroxy-3-methylbutanoate  (cytoplasm)
   Genes: AT3G58610

10. (R)-Pantoate:NADP+ 2-oxidoreductase (R02472_c)
   NADP+ + (R)-Pantoate -> NADPH + H+ + 2-Dehydropantoate  (cytoplasm)
   Genes: NP_565650

11. 5,10-Methylenetetrahydrofolate:3-methyl-2-oxobutanoate (R01226_c)
   Tetrahydrofolate + 2-Dehydropantoate -> H2O + 3-Methyl-2-oxobutanoic acid + 5,10-Methylenetetrahydrofolate  (cytoplasm)

12. 2,3-Dihydroxy-3-methylbutanoate hydro-lyase (R01209_c)
   H2O + 3-Methyl-2-oxobutanoic acid -> 2,3-Dihydroxy-3-methylbutanoate  (cytoplasm)
   Genes: AT3G23940

Genes: ATCOAE, AT3G23940, AT3G58610, CSR1, COAB, AT5G02080, PANK2, NP_565650, NP_188430, NP_194697